EC 3.1.3.56: inositol-polyphosphate 5-phosphatase (BRENDA) (part 1 of 3)
KEGG pathways: Inositol phosphate metabolism
MetaCyc pathways: 1D-myo-inositol hexakisphosphate biosynthesis II (mammalian); 3-phosphoinositide biosynthesis; 3-phosphoinositide degradation; D-myo-inositol (1,3,4)-trisphosphate biosynthesis; D-myo-inositol (1,4,5)-trisphosphate degradation; D-myo-inositol-5-phosphate metabolism; phytate degradation II

Wang, X.L.; Akhtar, R.A.; Abdel-Latif, A.A. Studies on the properties of myo-inositol-1,4,5-trisphosphate 5-phosphatase and myo-inositol monophosphatase in bovine iris sphincter smooth muscle: effects of okadaic acid and protein phosphorylation (1994), Biochim. Biophys. Acta, 1222, 27-36.
Organisms: Bos taurus
Natural substrates and products: D-myo-inositol 1,4,5-trisphosphate + H2O -> D-myo-inositol 1,4-bisphosphate + phosphate (regulation of intracellular Ca2+ level by degradation of intracellular Ca2+ releasing second messenger D-myo-inositol 1,4,5-trisphosphate)
Substrates and products: D-myo-inositol 1,4,5-trisphosphate + H2O -> D-myo-inositol 1,4-bisphosphate + phosphate
Metals and ions: Ca2+ (moderate inhibition); Mg2+
Inhibitors (-): ATP; Ca2+ (above 0.001 mM); Disulfiram; EDTA; thimerosal
KM: 0.029 mM for D-myo-inositol 1,4,5-trisphosphate (pH 7.4, 37°C)
Localisation: microsome; soluble
Source tissue: muscle (iris spincter smooth muscle)
Post-translational modification: protein kinase A and C do not influence activity
pH optimum: 8
pH range: 6-9

Downes, C.P.; Mussat, M.C.; Michell, R.H. The inositol trisphosphate phosphomonoesterase of the human erythrocyte membrane (1982), Biochem. J., 203, 169-177.
Organisms: Homo sapiens
Natural substrates and products: D-myo-inositol 1,4,5-trisphosphate + H2O -> D-myo-inositol 1,4-bisphosphate + phosphate
Substrates and products: glycerophosphoinositol 4,5-bisphosphate + H2O -> glycerophosphoinositol 4-phosphate + phosphate (at 13% of the rate of inositol 1,4,5-trisphosphate hydrolysis); glycerophosphoinositol 4-phosphate and inositol 1,4-bisphosphate are not hydrolyzed
Metals and ions: Ca2+ (no effect); Mg2+ (required, maximum activity with 1-5 mM, inhibitory above 12 mM); Mn2+ (can partially replace Mg2+, 50% of activity with Mg2+)
Inhibitors (-): 2,3-bisphosphoglycerate (competitive with D-myo-inositol 1,4,5-trisphosphate); EDTA (no activity in presence of 1 mM EDTA); Glycerophosphoinositol 4,5-bisphosphate (competitive with D-myo-inositol 1,4,5-trisphosphate); Glycerophosphoinositol 4-phosphate; Mg2+ (above 12 mM); inositol 1,4-bisphosphate does not inhibit enzyme activity
Ki: 0.35 mM for 2,3-bisphosphoglycerate
KM: 0.025 mM for D-myo-inositol 1,4,5-trisphosphate (pH 7.0, 37°C)
Specific activity: 0.0028 µmol/min/mg (Vmax, pH 7.0, 37°C)
Localisation: membrane (two isoforms postulated one of which is membrane associated); soluble (two isoforms postulated one of which is soluble)
Source tissue: erythrocyte (ghosts)
pH optimum: 7-7.5
pH range: 5-8.5

Erneux, C.; Lemos, M.; Verjans, B.; Vanderhaeghen, P.; Delvaux, A.; Dumont, J.E. Soluble and particulate Ins(1,4,5)P3/Ins(1,3,4,5)P4 5-phosphatase in bovine brain (1989), Eur. J. Biochem., 181, 317-322.
Organisms: Bos taurus
Natural substrates and products: D-myo-inositol 1,3,4,5-tetrakisphosphate + H2O -> D-myo-inositol 1,3,4-trisphosphate + phosphate; D-myo-inositol 1,4,5-trisphosphate + H2O -> D-myo-inositol 1,4-bisphosphate + phosphate (regulation of intracellular Ca2+ level by degradation of intracellular Ca2+ releasing second messenger D-myo-inositol 1,4,5-trisphosphate)
Substrates and products: D-myo-inositol 1,3,4,5-tetrakisphosphate + H2O -> D-myo-inositol 1,3,4-trisphosphate + phosphate (substrate for type I but not type II enzyme); D-myo-inositol 1,4,5-trisphosphate + H2O -> D-myo-inositol 1,4-bisphosphate + phosphate
KM: 0.001 mM for D-myo-inositol 1,4,5-trisphosphate (pH 7.4, 37°C); 0.011 mM for D-myo-Inositol 1,3,4,5-tetrakisphosphate (pH 7.4, 37°C)
Specific activity: 25 µmol/min/mg (purified type I enzyme, pH 7.4, 37°C)
Localisation: membrane (85-90% of total activity, can be solubilized by cholate or to lesser extent by 2 M KCl); soluble (10-15% of total activity)
Source tissue: brain
Molecular weight: 37000 Da (gel filtration without cholate, type I enzyme); 48000 Da (SDS-PAGE, type I enzyme); 51000 Da (gel filtration in presence of 0.9% cholate, type I enzyme); 52000 Da (gel filtration in presence of 0.9% cholate, type II enzyme); 115000 Da (gel filtration without cholate, type II enzyme)
Storage: -80°C
Purification: partial purification of membrane bound and soluble enzyme; type I enzyme

Verjans B.; De Smedt, F.; Lecocq, R.; Vanweyenberg, V.; Moreau, C.; Erneux, C. Cloning and expression in E. coli of dog thyroid cDNA encoding a novel inositol 1,4,5-trisphosphate 5-phosphatase (1994), Biochem. J., 300, 85-90.
Organisms: Bos taurus, Canis lupus familiaris
Protein: INPP5A (Q29467) (sequence of clone BVCT) [Canis lupus familiaris]
Natural substrates and products: D-myo-inositol 1,3,4,5-tetrakisphosphate + H2O -> D-myo-inositol 1,3,4-trisphosphate + phosphate [Bos taurus, Canis lupus familiaris]; D-myo-inositol 1,4,5-trisphosphate + H2O -> D-myo-inositol 1,4-bisphosphate + phosphate (regulation of intracellular Ca2+ level by degradation of intracellular Ca2+ releasing second messenger D-myo-inositol 1,4,5-trisphosphate) [Bos taurus, Canis lupus familiaris]
Substrates and products: D-myo-inositol 1,4,5-trisphosphate + H2O -> D-myo-inositol 1,4-bisphosphate + phosphate [Bos taurus, Canis lupus familiaris]
Inhibitors (-): 2,3-bisphosphoglycerate [Canis lupus familiaris]; EDTA [Bos taurus, Canis lupus familiaris]
KM: 0.003 mM for D-myo-Inositol 1,3,4,5-tetrakisphosphate (recombinant enzyme from E. coli) [Canis lupus familiaris]; 0.028 mM for D-myo-inositol 1,4,5-trisphosphate (recombinant enzyme from E. coli) [Canis lupus familiaris]
Specific activity: 0.089 µmol/min/mg (recombinant enzyme from Escherichia coli) [Canis lupus familiaris]
Source tissue: brain [Bos taurus]; thyroid gland [Canis lupus familiaris]
Molecular weight: 43000 Da (SDS-PAGE, type I enzyme) [Bos taurus]; 47680 Da (calculated from DNA sequence) [Canis lupus familiaris]
Cloning: clone BVCT expressed in Escherichia coli [Canis lupus familiaris]

Kirk, C.J.; Michell, R.H.; Parry, J.B.; Shears, S.B. Inositol trisphosphate and tetrakisphosphate phosphomonoesterases of rat liver (1987), Biochem. Soc. Trans., 15, 28-32.
Organisms: Rattus norvegicus
Natural substrates and products: D-myo-inositol 1,4,5-trisphosphate + H2O -> D-myo-inositol 1,4-bisphosphate + phosphate (regulation of intracellular Ca2+ level by degradation of intracellular Ca2+ releasing second messenger D-myo-inositol 1,4,5-trisphosphate)
Substrates and products: D-myo-inositol 1,4,5-trisphosphate + H2O -> D-myo-inositol 1,4-bisphosphate + phosphate
Localisation: soluble (largely soluble)
Source tissue: liver

Hansen, C.A.; Johanson, R.A.; Williamson, M.T.; Williamson, J.R. Purification and characterization of two types of soluble inositol phosphate 5-phosphomonoesterases from rat brain (1987), J. Biol. Chem., 262, 17319-17326.
Organisms: Rattus norvegicus
Natural substrates and products: D-myo-inositol 1,3,4,5-tetrakisphosphate + H2O -> D-myo-inositol 1,3,4-trisphosphate + phosphate; D-myo-inositol 1,4,5-trisphosphate + H2O -> D-myo-inositol 1,4-bisphosphate + phosphate (regulation of intracellular Ca2+ level by degradation of intracellular Ca2+ releasing second messenger D-myo-inositol 1,4,5-trisphosphate)
Substrates and products: D-myo-inositol 1,3,4,5-tetrakisphosphate + H2O -> D-myo-inositol 1,3,4-trisphosphate + phosphate (substrate for type I but not type II enzyme); D-myo-inositol 1,3,4,5-tetrakisphosphate + H2O -> D-myo-inositol 1,3,4-trisphosphate + phosphate (at 8% of the rate of inositol 1,4,5-trisphosphate hydrolysis); D-myo-inositol 1,4,5-trisphosphate + H2O -> D-myo-inositol 1,4-bisphosphate + phosphate
Metals and ions: Ca2+ (moderate inhibition); Mg2+ (required, maximum activity with 0.01 mM)
Inhibitors (-): 2,3-bisphosphoglycerate; ADP; AMP (slight inhibition); ATP; Ca2+ (above 0.001 mM); D-fructose 1,6-bisphosphate; D-fructose 2,6-bisphosphate; D-glucose 6-phosphate (slight inhibition); EDTA (no activity in presence of 1 mM EDTA); Mg2+ (above 0.5 mM)
Ki: 0.07 mM for Ca2+
KM: 0.0008 mM for D-myo-Inositol 1,3,4,5-tetrakisphosphate (type I enzyme, pH 7.1, 30°C); 0.003 mM for D-myo-inositol 1,4,5-trisphosphate (type I enzyme, pH 7.1, 30°C); 0.018 mM for D-myo-inositol 1,4,5-trisphosphate (type II enzyme, pH 7.1, 30°C)
Specific activity: 1.06 µmol/min/mg (purified type I enzyme, pH 7.1, 30°C); 15.2 µmol/min/mg (purified type II enzyme, pH 7.1, 30°C)
Localisation: soluble (two soluble forms, together both forms represent 26% of total activity)
Source tissue: brain
Subunits: monomer (1 * 60000, gel filtration, SDS-PAGE, type I, 1 * 160000, gel filtration, SDS-PAGE, type II)
Molecular weight: 60000 Da (gel filtration and SDS-PAGE, type I enzyme); 160000 Da (gel filtration and SDS-PAGE, type II enzyme)
pH optimum: 6.5-7 (type II enzyme); 7.5 (type I enzyme)
pH range: 6-9
Storage: -20°C, type II stable, type I lost 10% of activity per week

Connolly, T.M.; Bansal, V.S.; Bross, T.E.; Irvine, R.F.; Majerus, P.W. The metabolism of tris- and tetraphosphates of inositol by 5-phosphomonoesterase and 3-kinase enzymes (1987), J. Biol. Chem., 262, 2146-2149.
Organisms: Homo sapiens
Natural substrates and products: D-myo-inositol 1,3,4,5-tetrakisphosphate + H2O -> D-myo-inositol 1,3,4-trisphosphate + phosphate; D-myo-inositol 1,4,5-trisphosphate + H2O -> D-myo-inositol 1,4-bisphosphate + phosphate (regulation of intracellular Ca2+ level by degradation of intracellular Ca2+ releasing second messenger D-myo-inositol 1,4,5-trisphosphate)
Substrates and products: D-myo-inositol 1,3,4,5-tetrakisphosphate + H2O -> D-myo-inositol 1,3,4-trisphosphate + phosphate (very poor substrate); D-myo-inositol 1,4,5-trisphosphate + H2O -> D-myo-inositol 1,4-bisphosphate + phosphate
Inhibitors (-): Inositol 1,3,4,5-tetrakisphosphate (competitive with D-myo-inositol 1,4,5-trisphosphate)
Ki: 0.0005 mM for Inositol 1,3,4,5-tetrakisphosphate
KM: 0.0009 mM for D-myo-Inositol 1,3,4,5-tetrakisphosphate (pH 6.5, 37°C); 0.006 mM for D-myo-inositol 1,4,5-trisphosphate (pH 6.5, 37°C)
Source tissue: platelet
Post-translational modification: phosphoprotein (protein kinase C activates enzyme activity)

Milani, D.; Volpe, P.; Pozzan, T. D-myo-Inositol 1,4,5-trisphosphate phosphatase in skeletal muscle (1988), Biochem. J., 254, 525-529.
Organisms: Frog, Oryctolagus cuniculus
Natural substrates and products: D-myo-inositol 1,4,5-trisphosphate + H2O -> D-myo-inositol 1,4-bisphosphate + phosphate (involved in regulation of excitation-contraction coupling in skeletal muscle) [Oryctolagus cuniculus]; D-myo-inositol 1,4,5-trisphosphate + H2O -> D-myo-inositol 1,4-bisphosphate + phosphate (regulation of intracellular Ca2+ level by degradation of intracellular Ca2+ releasing second messenger D-myo-inositol 1,4,5-trisphosphate) [Oryctolagus cuniculus, Frog]
Substrates and products: D-myo-inositol 1,4,5-trisphosphate + H2O -> D-myo-inositol 1,4-bisphosphate + phosphate [Oryctolagus cuniculus, Frog]
Inhibitors (-): 2,3-bisphosphoglycerate [Frog, Oryctolagus cuniculus]; ATP [Frog, Oryctolagus cuniculus]; CdCl2 [Oryctolagus cuniculus]; D-fructose 1,6-bisphosphate [Oryctolagus cuniculus]; D-fructose 2,6-bisphosphate [Oryctolagus cuniculus]; D-Glucose 1,6-bisphosphate [Oryctolagus cuniculus]; EDTA [Oryctolagus cuniculus]
KM: 0.016-0.019 mM for D-myo-inositol 1,4,5-trisphosphate (membrane bound enzyme, pH 7.2, 30°C) [Oryctolagus cuniculus]; 0.024 mM for D-myo-inositol 1,4,5-trisphosphate (soluble enzyme, pH 7.2, 30°C) [Oryctolagus cuniculus]
Specific activity: 0.0006 µmol/min/mg (muscle, pH 7.2, 30°C) [Frog]; 0.0014 µmol/min/mg (muscle and liver, pH 7.2, 30°C) [Oryctolagus cuniculus]; 0.003 µmol/min/mg (main pulmonary artery, pH 7.2, 30°C) [Oryctolagus cuniculus]; 0.0047 µmol/min/mg (brain, pH 7.2, 30°C) [Oryctolagus cuniculus]; 0.02 µmol/min/mg (Vmax, membrane fraction, pH 7.2, 30°C) [Oryctolagus cuniculus]
Localisation: membrane (sarcotubular membrane, 60-65% of total activity) [Oryctolagus cuniculus]; soluble (35-40% of total activity) [Oryctolagus cuniculus]
Source tissue: brain [Oryctolagus cuniculus]; liver [Oryctolagus cuniculus]; muscle (fast-twitch skeletal muscle) [Oryctolagus cuniculus, Frog]; muscle (smooth muscle of pulmonary artery) [Oryctolagus cuniculus]

Mitchell, C.A.; Connolly, T.M.; Majerus, P.W. Identification and isolation of a 75-kDa inositol polyphosphate-5-phosphatase from human platelets (1989), J. Biol. Chem., 264, 8873-8877.
Organisms: Homo sapiens
Natural substrates and products: D-myo-inositol 1,3,4,5-tetrakisphosphate + H2O -> D-myo-inositol 1,3,4-trisphosphate + phosphate; D-myo-inositol 1,4,5-trisphosphate + H2O -> D-myo-inositol 1,4-bisphosphate + phosphate
Substrates and products: D-myo-inositol 1,3,4,5-tetrakisphosphate + H2O -> D-myo-inositol 1,3,4-trisphosphate + phosphate (very poor substrate); inositol 1,2-cyclic 4,5-trisphosphate + H2O -> ? (poor substrate); glycerophosphoinositol 4,5-bisphosphate is not hydrolyzed
Metals and ions: Ca2+ (no effect); Mg2+ (required, maximum activity with 1-3 mM, inhibitory above 3 mM)
Inhibitors (-): Inositol 1,3,4,5-tetrakisphosphate; inositol 1,4-bisphosphate; Mg2+ (above 3 mM); phosphate
Ki: 0.0006 mM for Inositol 1,3,4,5-tetrakisphosphate (45000 Da enzyme); 0.015 mM for Inositol 1,3,4,5-tetrakisphosphate (75000 Da enzyme)
KM: 0.0075 mM for D-myo-Inositol 1,3,4,5-tetrakisphosphate; 0.016-0.019 mM for D-myo-inositol 1,4,5-trisphosphate
Specific activity: 25 µmol/min/mg (purified enzyme)
Localisation: soluble
Source tissue: platelet
Post-translational modification: phosphoprotein (75000 Da enzyme not phosphorylated)
Subunits: monomer (1 * 75000, gel filtration, SDS-PAGE)
Molecular weight: 75000 Da (gel filtration, SDS-PAGE)

Lemos, M.; Dumont, J.E.; Erneux, C. Identification of the bovine brain Ins(1,4,5)P3 5-phosphatase after SDS-polyacrylamide gel electrophoresis (1989), FEBS Lett., 249, 321-323.
Organisms: Bos taurus
Natural substrates and products: D-myo-inositol 1,4,5-trisphosphate + H2O -> D-myo-inositol 1,4-bisphosphate + phosphate
Inhibitors (-): SDS (no activity with 0.1%); Triton X-100 (20% of activity remaining with 1%)
Localisation: soluble (two different soluble enzymes, type I and type II)
Source tissue: brain
Subunits: monomer (1 * 43000, SDS-PAGE, gel filtration)
Molecular weight: 37000 Da (gel filtration, type I enzyme); 43000 Da (SDS-PAGE, type I enzyme)

Hughes, P.J.; Shears, S.B. Inositol 1,3,4,5,6-pentakisphosphate and inositol hexakisphosphate inhibit inositol-1,3,4,5-tetrakisphosphate 3-phosphatase in rat parotid glands (1990), J. Biol. Chem., 265, 9869-9875.
Organisms: Rattus norvegicus
Natural substrates and products: D-myo-inositol 1,3,4,5-tetrakisphosphate + H2O -> D-myo-inositol 1,3,4-trisphosphate + phosphate; D-myo-inositol 1,4,5-trisphosphate + H2O -> D-myo-inositol 1,4-bisphosphate + phosphate (regulation of intracellular Ca2+ level by degradation of intracellular Ca2+ releasing second messenger D-myo-inositol 1,4,5-trisphosphate)
Substrates and products: D-myo-inositol 1,4,5-trisphosphate + H2O -> D-myo-inositol 1,4-bisphosphate + phosphate
KM: 0.019 mM for D-myo-Inositol 1,3,4,5-tetrakisphosphate (pH 7.2, 37°C)
Localisation: soluble
Source tissue: parotid gland

Fowler, C.J.; Brännström, G. Kinetic and inhibitor profiles of soluble and particulate inositol 1,4-5-trisphosphate 5-phosphatase from GH3 and IMR-32 cells (1990), Biochem. J., 271, 735-742.
Organisms: Homo sapiens, Rattus norvegicus
Protein: IMR-32 neuroblastoma cells [Homo sapiens]; GH3 pituitary cells [Rattus norvegicus]
Natural substrates and products: D-myo-inositol 1,4,5-trisphosphate + H2O -> D-myo-inositol 1,4-bisphosphate + phosphate (regulation of intracellular Ca2+ level by degradation of intracellular Ca2+ releasing second messenger D-myo-inositol 1,4,5-trisphosphate) [Homo sapiens, Rattus norvegicus]
Substrates and products: D-myo-inositol 1,4,5-trisphosphate + H2O -> D-myo-inositol 1,4-bisphosphate + phosphate [Homo sapiens, Rattus norvegicus]
Inhibitors (-): 2,3-bisphosphoglycerate [Homo sapiens, Rattus norvegicus]; CdCl2 [Homo sapiens, Rattus norvegicus]; D-fructose 1,6-bisphosphate [Homo sapiens, Rattus norvegicus]; D-fructose 2,6-bisphosphate [Homo sapiens, Rattus norvegicus]; D-glucose 6-phosphate [Homo sapiens, Rattus norvegicus]; Inositol 1,3,4,5-tetrakisphosphate [Homo sapiens, Rattus norvegicus]; p-hydroxymercuribenzoate [Homo sapiens, Rattus norvegicus]
Localisation: membrane (major part of activity is membrane bound) [Homo sapiens, Rattus norvegicus]; soluble (two different soluble enzymes, type I and type II) [Homo sapiens, Rattus norvegicus]
Source tissue: cerebral cortex [Rattus norvegicus]
pH optimum: 7 [Homo sapiens, Rattus norvegicus]
pH range: 6.25-8.25 [Homo sapiens, Rattus norvegicus]

Hollande, F.; Verjans, B.; Erneux, C. Regeneration of soluble and particulate inositol 1,4,5-trisphosphate 5-phosphatase after SDS/polyacrylamide gel electrophoresis (1991), Biochem. J., 277, 293-294.
Organisms: Bos taurus
Natural substrates and products: D-myo-inositol 1,3,4,5-tetrakisphosphate + H2O -> D-myo-inositol 1,3,4-trisphosphate + phosphate; D-myo-inositol 1,4,5-trisphosphate + H2O -> D-myo-inositol 1,4-bisphosphate + phosphate
Localisation: membrane; soluble (two different soluble enzymes, type I and type II)
Source tissue: brain
Molecular weight: 43000 Da (SDS-PAGE, type I enzyme)

Hφer, A.; Oberdisse, E. Inositol 1,3,4,5,6-pentakisphosphate and inositol hexakisphosphate are inhibitors of the soluble inositol 1,3,4,5-tetrakisphosphate 3-phosphatase and the inositol 1,4,5-trisphosphate/1,3,4,5-tetrakisphosphate 5-phosphatase from pig brain (1991), Biochem. J., 278, 219-224.
Organisms: Sus scrofa
Natural substrates and products: D-myo-inositol 1,3,4,5-tetrakisphosphate + H2O -> D-myo-inositol 1,3,4-trisphosphate + phosphate (product is precursor for inositol 1,3,4,5,6-pentiskphosphate via inositol 1,3,4,6-tetraiskphosphate); D-myo-inositol 1,4,5-trisphosphate + H2O -> D-myo-inositol 1,4-bisphosphate + phosphate
Substrates and products: D-myo-inositol 1,3,4,5-tetrakisphosphate + H2O -> D-myo-inositol 1,3,4-trisphosphate + phosphate
Inhibitors (-): ammonium phosphate; Inositol 1,3,4,5,6-pentakisphosphate; Inositol hexakisphosphate (competitive)
Ki: 0.01 mM for Inositol hexakisphosphate (with inositol 1,4,5-trisphosphate as substrate); 0.015 mM for Inositol hexakisphosphate (with inositol 1,3,4,5-tetrakisphosphate as substrate); 0.02 mM for Inositol 1,3,4,5,6-pentakisphosphate (with inositol 1,4,5-trisphosphate as substrate); 0.035 mM for Inositol 1,3,4,5,6-pentakisphosphate (with inositol 1,3,4,5-tetrakisphosphate as substrate)
Source tissue: brain

Hodgkin, M.; Parry, J.B.; Michell, R.H.; Kirk, C.J. Generation of plasma membrane domains in polarized epithelial cells: role of cell-cell contacts and assembly of the membrane cytoskeleton (1991), Biochem. Soc. Trans., 19, 1055.
Organisms: Bos taurus, Homo sapiens, Ovis aries, Sus scrofa
Natural substrates and products: D-myo-inositol 1,4,5-trisphosphate + H2O -> D-myo-inositol 1,4-bisphosphate + phosphate (regulation of intracellular Ca2+ level by degradation of intracellular Ca2+ releasing second messenger D-myo-inositol 1,4,5-trisphosphate) [Homo sapiens, Sus scrofa, Bos taurus, Ovis aries]
Substrates and products: D-myo-inositol 1,4,5-trisphosphate + H2O -> D-myo-inositol 1,4-bisphosphate + phosphate [Homo sapiens, Sus scrofa, Bos taurus, Ovis aries]
Localisation: membrane (is most effectively solubilized with 1% Nonidet P40) [Bos taurus]; membrane (roughly 70% of total activity) [Homo sapiens, Sus scrofa, Bos taurus, Ovis aries]; soluble (roughly 30% of total activity) [Homo sapiens, Sus scrofa, Bos taurus, Ovis aries]
Source tissue: testis [Homo sapiens, Sus scrofa, Bos taurus, Ovis aries]
Purification: partial purification of membrane bound enzyme [Bos taurus]

Verjans, B.; Lecocq, R.; Moreau, C.; Erneux, C. Purification of bovine brain inositol-1,4,5-trisphosphate 5-phosphatase (1992), Eur. J. Biochem., 204, 1083-1087.
Organisms: Bos taurus
Natural substrates and products: D-myo-inositol 1,4,5-trisphosphate + H2O -> D-myo-inositol 1,4-bisphosphate + phosphate (regulation of intracellular Ca2+ level by degradation of intracellular Ca2+ releasing second messenger D-myo-inositol 1,4,5-trisphosphate)
Substrates and products: D-myo-inositol 1,4,5-trisphosphate + H2O -> D-myo-inositol 1,4-bisphosphate + phosphate
KM: 0.0105 mM for D-myo-inositol 1,4,5-trisphosphate (37°C)
kcat: 340 s-1 for D-myo-inositol 1,4,5-trisphosphate (37°C)
Specific activity: 25.9 µmol/min/mg (partially purified type I enzyme, 37°C)
Localisation: soluble (two different soluble enzymes, type I and type II)
Source tissue: brain
Molecular weight: 43000 Da (SDS-PAGE, type I enzyme)
Purification: partial purification of type I enzyme

Lynch, B.J.; Challiss, R.A.J.; Chilvers, E.R. Characterisation and Ca(2+)-dependency of the soluble and particulate Ins(1,4,5)P3 5-phosphatase in bovine tracheal smooth muscle (1994), Biochem. Soc. Trans., 22, 314S.
Organisms: Bos taurus
Natural substrates and products: D-myo-inositol 1,4,5-trisphosphate + H2O -> D-myo-inositol 1,4-bisphosphate + phosphate (regulation of intracellular Ca2+ level by degradation of intracellular Ca2+ releasing second messenger D-myo-inositol 1,4,5-trisphosphate)
Substrates and products: D-myo-inositol 1,4,5-trisphosphate + H2O -> D-myo-inositol 1,4-bisphosphate + phosphate
Metals and ions: Ca2+ (moderate inhibition)
Inhibitors (-): Ca2+ (above 0.001 mM)
KM: 0.018 mM for D-myo-inositol 1,4,5-trisphosphate (particulate enzyme); 0.019 mM for D-myo-inositol 1,4,5-trisphosphate (soluble enzyme)
Localisation: membrane (5 times higher Vmax than soluble enzyme); soluble
Source tissue: muscle (tracheal smooth muscle)

Van Dijken, P.; Lammers, A.A.; Ozaki, S.; Potter, B.V.L.; Erneux, C.; Van Haastert, P.J.M. Phosphorylation of inositol 1,4,5-trisphosphate analogues by 3-kinase and dephosphorylation of inositol 1,3,4,5-tetrakisphosphate analogues by 5-phosphatase (1994), Eur. J. Biochem., 226, 561-566.
Organisms: Bos taurus
Natural substrates and products: D-myo-inositol 1,3,4,5-tetrakisphosphate + H2O -> D-myo-inositol 1,3,4-trisphosphate + phosphate; D-myo-inositol 1,4,5-trisphosphate + H2O -> D-myo-inositol 1,4-bisphosphate + phosphate (regulation of intracellular Ca2+ level by degradation of intracellular Ca2+ releasing second messenger D-myo-inositol 1,4,5-trisphosphate)
Substrates and products: D-myo-inositol 1,4,5-trisphosphate + H2O -> D-myo-inositol 1,4-bisphosphate + phosphate; D-6-deoxy-myo-inositol 1,3,4,5-tetrakisphosphate are not hydrolyzed
Source tissue: brain

Safrany, S.T.; Mills, S.J.; Liu, C.; Lampe, D.; Noble, N.J.; Nahorski, S.R.; Potter, B.V.L. Design of potent and selective inhibitors of myo-inositol 1,4,5-trisphosphate 5-phosphatase (1994), Biochemistry, 33, 10763-10769.
Organisms: Homo sapiens, Rattus norvegicus
Protein: SH-SY5Y neuroblastoma cells [Homo sapiens]
Natural substrates and products: D-myo-inositol 1,4,5-trisphosphate + H2O -> D-myo-inositol 1,4-bisphosphate + phosphate (regulation of intracellular Ca2+ level by degradation of intracellular Ca2+ releasing second messenger D-myo-inositol 1,4,5-trisphosphate) [Homo sapiens, Rattus norvegicus]
Substrates and products: D-myo-inositol 1,4,5-trisphosphate + H2O -> D-myo-inositol 1,4-bisphosphate + phosphate [Homo sapiens, Rattus norvegicus]
Inhibitors (-): L-chiro-Inositol 1,4,6-trisphosphorothioate (very potent inhibitor) [Homo sapiens, Rattus norvegicus]; L-chiro-Inositol 2,3,5-trisphosphorothioate (very potent inhibitor) [Homo sapiens, Rattus norvegicus]; L-myo-inositol 1,3,5-trisphosphorothioate (very potent inhibitor) [Homo sapiens, Rattus norvegicus]; L-myo-inositol 1,4,5-trisphosphorothioate (very potent inhibitor) [Homo sapiens, Rattus norvegicus]
Ki: 0.00000023 mM for L-chiro-Inositol 2,3,5-trisphosphorothioate [Homo sapiens]; 0.0000003 mM for L-chiro-Inositol 1,4,6-trisphosphorothioate [Homo sapiens]; 0.00000043 mM for L-myo-inositol 1,4,5-trisphosphorothioate [Homo sapiens]; 0.00000052 mM for L-myo-inositol 1,3,5-trisphosphorothioate [Homo sapiens]
Source tissue: brain [Rattus norvegicus]; erythrocyte (ghosts) [Homo sapiens]
Application: medicine (potential target for drugs) [Homo sapiens]

Hansbro, P.M.; Foster, P.S.; Hogan, S.P.; Ozaki, S.; Denborough, M.A. Purification and characterization of D-myo-inositol (1,4,5)/(1,3,4,5)-polyphosphate 5-phosphatase from skeletal muscle (1994), Arch. Biochem. Biophys., 311, 47-54.
Organisms: Sus scrofa
Natural substrates and products: D-myo-inositol 1,3,4,5-tetrakisphosphate + H2O -> D-myo-inositol 1,3,4-trisphosphate + phosphate; D-myo-inositol 1,4,5-trisphosphate + H2O -> D-myo-inositol 1,4-bisphosphate + phosphate (involved in regulation of excitation-contraction coupling in skeletal muscle); D-myo-inositol 1,4,5-trisphosphate + H2O -> D-myo-inositol 1,4-bisphosphate + phosphate (regulation of intracellular Ca2+ level by degradation of intracellular Ca2+ releasing second messenger D-myo-inositol 1,4,5-trisphosphate)
Substrates and products: D-myo-inositol 1,3,4,5-tetrakisphosphate + H2O -> D-myo-inositol 1,3,4-trisphosphate + phosphate (type I and type II enzyme); D-myo-inositol 1,4,5-trisphosphate + H2O -> D-myo-inositol 1,4-bisphosphate + phosphate
Metals and ions: Mg2+
Inhibitors (-): 2,3-bisphosphoglycerate
KM: 0.0011 mM for D-myo-Inositol 1,3,4,5-tetrakisphosphate (type I enzyme, pH 7.5, 37°C); 0.0089 mM for D-myo-inositol 1,4,5-trisphosphate (type I enzyme, pH 7.5, 37°C); 0.0714 mM for D-myo-inositol 1,4,5-trisphosphate (type II enzyme, pH 7.5, 37°C)
Specific activity: 2.54 µmol/min/mg (purified type I enzyme, pH 7.5, 37°C)
Localisation: membrane; soluble (83% of total activity); soluble (two different soluble enzymes, type I and type II)
Source tissue: muscle (skeletal muscle)
Molecular weight: 48000 Da (SDS-PAGE, type I enzyme); 81000 Da (gel filtration, type II enzyme)
Purification: type I enzyme

Hodgkin, M.; Craxton, A.; Parry, J.B.; Hughes, P.J.; Potter, B.V.L.; Michell, R.H.; Kirk, C.J. Bovine testis and human erythrocytes contain different subtypes of membrane-associated Ins(1,4,5)P3/Ins(1,3,4,5)P4 5-phosphomonoesterases (1994), Biochem. J., 297, 637-645.
Organisms: Bos taurus, Homo sapiens
Natural substrates and products: D-myo-inositol 1,3,4,5-tetrakisphosphate + H2O -> D-myo-inositol 1,3,4-trisphosphate + phosphate (product is precursor for inositol 1,3,4,5,6-pentiskphosphate via inositol 1,3,4,6-tetraiskphosphate) [Homo sapiens, Bos taurus]; D-myo-inositol 1,4,5-trisphosphate + H2O -> D-myo-inositol 1,4-bisphosphate + phosphate (regulation of intracellular Ca2+ level by degradation of intracellular Ca2+ releasing second messenger D-myo-inositol 1,4,5-trisphosphate) [Homo sapiens, Bos taurus]
Substrates and products: D-myo-inositol 1,3,4,5-tetrakisphosphate + H2O -> D-myo-inositol 1,3,4-trisphosphate + phosphate [Homo sapiens, Bos taurus]; D-myo-inositol 1,4,5-trisphosphate + H2O -> D-myo-inositol 1,4-bisphosphate + phosphate [Homo sapiens, Bos taurus]
Inhibitors (-): 2,3-bisphosphoglycerate [Homo sapiens]
KM: 0.014 mM for D-myo-inositol 1,4,5-trisphosphate (membrane associated enzyme, pH 7.2, 37°C) [Bos taurus]; 0.022 mM for D-myo-inositol 1,4,5-trisphosphate (membrane associated enzyme, pH 7.2, 37°C) [Homo sapiens]
Specific activity: 2.7 µmol/min/mg (purified membrane associated enzyme, pH 7.2, 37°C) [Homo sapiens]; 175 µmol/min/mg (purified membrane associated enzyme, pH 7.2, 37°C) [Bos taurus]
Localisation: membrane [Homo sapiens, Bos taurus]
Source tissue: erythrocyte [Homo sapiens]; testis [Homo sapiens, Bos taurus]
Subunits: monomer (1 * 70000, gel filtration, SDS-PAGE) [Homo sapiens]; monomer (1 * 42000, gel filtration, SDS-PAGE) [Bos taurus]
Molecular weight: 42000 Da (SDS-PAGE, membrane associated enzyme) [Bos taurus]; 45000 Da (gel filtration, membrane associated enzyme) [Bos taurus]; 70000 Da (SDS-PAGE, gel filtration, membrane associated enzyme) [Homo sapiens]
Stability: labile at 37°C, activity is stabilized by phorbol dibutyrate [Bos taurus]
Storage: -20°C, no loss of activity during long term storage [Homo sapiens]; -80°C, no loss of activity during long term storage [Bos taurus]
Purification: membrane associated enzyme [Homo sapiens, Bos taurus]

Jefferson, A.B.; Majerus, P.W. Properties of type II inositol polyphosphate 5-phosphatase (1995), J. Biol. Chem., 270, 9370-9377.
Organisms: Homo sapiens
Natural substrates and products: 1-(3-sn-phosphatidyl)-L-myo-inositol 4,5-bisphosphate + H2O -> phosphatidylinositol 4-phosphate + phosphate; D-myo-inositol 1,4,5-trisphosphate + H2O -> D-myo-inositol 1,4-bisphosphate + phosphate (regulation of intracellular Ca2+ level by degradation of intracellular Ca2+ releasing second messenger D-myo-inositol 1,4,5-trisphosphate); inositol 4,5-bisphosphate + H2O -> inositol 4-phosphate + phosphate
Substrates and products: D-myo-inositol 1,4,5-trisphosphate + H2O -> D-myo-inositol 1,4-bisphosphate + phosphate
Post-translational modification: side-chain modification (isoprenylation at Cys-939); side-chain modification (isoprenylation)
Variants: C939S (eliminates isoprenylation of enzyme which reduces activity towards phosphatidylinositol 4,5-bisphosphate)
Cloning: expressed in Sf9 insect cells

Carrasco, M.A.; Figueroa, S. Inositol 1,4,5-triphosphate 3-kinase activity in frog skeletal muscle (1995), Comp. Biochem. Physiol. B, 110B, 747-753.
Organisms: Frog
Natural substrates and products: D-myo-inositol 1,4,5-trisphosphate + H2O -> D-myo-inositol 1,4-bisphosphate + phosphate (regulation of intracellular Ca2+ level by degradation of intracellular Ca2+ releasing second messenger D-myo-inositol 1,4,5-trisphosphate)
Substrates and products: D-myo-inositol 1,4,5-trisphosphate + H2O -> D-myo-inositol 1,4-bisphosphate + phosphate
Inhibitors (-): 2,3-bisphosphoglycerate; ATP; vanadate (30% inhibition at 1 mM)
Source tissue: muscle (skeletal muscle)

De Smedt, F.; Boom, A.; Pesesse, X.; Schiffmann, S.N.; Erneux, C. Post-translational modification of human brain type I inositol-1,4,5-trisphosphate 5-phosphatase by farnesylation (1996), J. Biol. Chem., 271, 10419-10424.
Organisms: Homo sapiens, Rattus norvegicus
Natural substrates and products: D-myo-inositol 1,4,5-trisphosphate + H2O -> D-myo-inositol 1,4-bisphosphate + phosphate (regulation of intracellular Ca2+ level by degradation of intracellular Ca2+ releasing second messenger D-myo-inositol 1,4,5-trisphosphate) [Homo sapiens, Rattus norvegicus]
Substrates and products: D-myo-inositol 1,4,5-trisphosphate + H2O -> D-myo-inositol 1,4-bisphosphate + phosphate [Homo sapiens, Rattus norvegicus]
Localisation: membrane (major part of activity is membrane bound) [Homo sapiens, Rattus norvegicus]; soluble [Homo sapiens, Rattus norvegicus]
Source tissue: brain [Rattus norvegicus]
Post-translational modification: side-chain modification (farnesylation at Cys-409) [Homo sapiens]; side-chain modification (farnesylation) [Homo sapiens]
Variants: C409S (predominantly soluble) [Homo sapiens]; DELTA407-411 (predominantly soluble) [Homo sapiens]
Molecular weight: 43000 Da (SDS-PAGE, type I enzyme) [Homo sapiens]
Cloning: expressed in COS-7 and CHO cells and Escherichia coli [Homo sapiens]
Purification: recombinant enzymes from Escherichia coli using His-tag [Homo sapiens]